# (-)-deoxypodophyllotoxin synthase
KEGG ortholog K21202
EC: 1.14.20.8

[Reactions catalysed]
* Dihydroanhydropodorhizol + 2-Oxoglutarate + Oxygen <=> Deoxypodophyllotoxin + Succinate + CO2 + H2O (R11210)

[Pathways]
* Biosynthesis of various plant secondary metabolites (map00999)
* Metabolic pathways (map01100)
* Biosynthesis of secondary metabolites (map01110)

[Modules]
* Podophyllotoxin biosynthesis, coniferyl alcohol => podophyllotoxin (M00902)

[Functional classification]
* Enzymes > 1. Oxidoreductases > 1.14  Acting on paired donors, with incorporation or reduction of molecular oxygen > 1.14.20  With 2-oxoglutarate as one donor, and the other dehydrogenated > 1.14.20.8  (-)-deoxypodophyllotoxin synthase

[References]
* Lau W and Sattely ES. Six enzymes from mayapple that complete the biosynthetic pathway to the etoposide aglycone. Science 349:1224-8 (2015) doi:10.1126/science.aac7202
